Curated chemical-gene interactions, Comparative Toxicogenomics Database
Organism: Mus musculus

Interactions in context:
- ABCB1A protein affects the transport of the compound (PMID 18322075)
- ABCG2 protein affects the transport of the compound (PMID 18322075)

Compound: Triamterene (MeSH D014223)
